Fabrication schematic of temporal-responsive hydrogels (TRH) and their application in the bone-angiogenic cascade for diabetic bone regeneration by reprogramming energy-metabolic pathways
Temporal-responsive hydrogels reprogramming energy metabolic pathway in the bone-angiogenic cascade for diabetic bone regeneration. Kai Jiang, et al. Mater Today Bio. 2026 Aug;39(NA). PMC13324684, F1

Fabrication schematic of temporal-responsive hydrogels (TRH) and their application in the bone-angiogenic cascade for diabetic bone regeneration by reprogramming energy-metabolic pathways. TRH contains Sr-HA, which promotes angiogenesis, and Ber-loaded microspheres that support mitochondrial regulation through the AMPK/PGC-1α-related pathway. Temporal drug release is designed to match the metabolic requirements of bone repair and to promote diabetic bone regeneration

Possible Homo sapiens genes, matched automatically to the figure's text: TRH, VEGFA, NRF1, RUNX2
Possible Mus musculus genes, matched automatically to the figure's text: fd, Trh, oh, H20, Vegfa, Hif1a, alp, Nrf1, Runx2
